A compound

Properties
- Formula: C6H6Cl2N2
- Exact mass: 175.9908
- Mol weight: 177.0312

Name of this compound: 2,6-Dichloro-para-phenylenediamine
KEGG compound C19399
Also called: 2,6-Dichloro-1,4-benzenediamine

Cross-references
- CAS: 609-20-1
- PubChem: 124490071
- ChEBI: 82447
